# MFS transporter, UMF14 family, macrophage MHC class I receptor 2
KEGG ortholog K28757
Symbol: MFSD6, MMR2

Functional classification:
  KEGG Orthology (KO) > Brite Hierarchies > Protein families: signaling and cellular processes > Transporters
  Transporters > Major facilitator superfamily (MFS) > Unknown transporters > Unknown major facilitator-14 (UMF14)

Genes in model organisms:
  Homo sapiens (human): MFSD6
  Mus musculus (house mouse): Mfsd6
  Drosophila melanogaster (fruit fly): Dmel_CG10121, jef, CG15706, CG31663, Sugb
  Caenorhabditis elegans (nematode): mfsd-6
  Rattus norvegicus (rat): Mfsd6
  Danio rerio (zebrafish): mfsd6a, mfsd6b

Cross-references:
  GO: 0032393
  TC: 2.A.1.65

References:
  Bagchi S et al. Probable role for major facilitator superfamily domain containing 6 (MFSD6) in the brain during variable energy consumption. Int J Neurosci 130:476-489 (2020) doi:10.1080/00207454.2019.1694020
  Tashiro-Yamaji J et al. Macrophage MHC receptor 2: a novel receptor on allograft (H-2D(d)K(d))-induced macrophage (H-2D(b)K(b)) recognizing an MHC class I molecule, H-2K(d), in mice. Gene 384:1-8 (2006) doi:10.1016/j.gene.2006.07.004
  Landis GN et al. A search for doxycycline-dependent mutations that increase Drosophila melanogaster life span identifies the VhaSFD, Sugar baby, filamin, fwd and Cctl  genes. Genome Biol 4:R8 (2003) doi:10.1186/gb-2003-4-2-r8
